Complex: ribonuclease MRP complex
Organism: Saccharomyces cerevisiae S288C
Source: CYC2008 curated catalogue

Subunits:
1. POP1
2. POP3
3. POP4
4. POP5
5. POP6
6. POP7
7. POP8
8. RMP1
9. RPP1
10. SNM1

Method: Affinity Capture-MS
References: PMID 9620854